ACMSD (Homo sapiens): relations recorded in PathBank
These relations were computed from reaction records, so a cited paper may support only one of the underlying steps.

ACMSD catalyses a step that precedes the step catalysed by ALDH8A1 [PMID 12140278, 17288562, 29703752].